Candidate Homo sapiens genes, from OCR of the figure and alias matching: ERG

Caption: Schematic representation of a part of the ergosterol synthesis pathway highlighting the role of the Δ5,6-desaturase in conferring reduced susceptibility to azoles.
Paper: Inactivation of Sterol Δ5,6-Desaturase Attenuates Virulence in Candida albicans. Andrew S. Chau, et al. Antimicrob Agents Chemother. 2005 Sep;49(9):3646-3651. PMC1195422, FIG. 1
Pathway figure: Schematic representation of a part of the ergosterol synthesis pathway highlighting the role of the Δ5,6-desaturase in conferring reduced susceptibility to azoles
